Dimethylallyl diphosphate biosynthesis in Listeria monocytogenes serotype 4b (strain CLIP80459)

Class: Isoprenoid biosynthesis

Sub-pathway: dimethylallyl diphosphate from (2E)-4-hydroxy-3-methylbutenyl diphosphate
Step 1 of 1: 4-hydroxy-3-methylbut-2-enyl diphosphate reductase, gene ispH (Lm4b_01461), UniProt C1KV98, EC 1.17.7.4
  isopentenyl diphosphate + 2 oxidized [2Fe-2S]-[ferredoxin] + H2O = (2E)-4-hydroxy-3-methylbut-2-enyl diphosphate + 2 reduced [2Fe-2S]-[ferredoxin] + 2 H(+) [RHEA:24488]
  dimethylallyl diphosphate + 2 oxidized [2Fe-2S]-[ferredoxin] + H2O = (2E)-4-hydroxy-3-methylbut-2-enyl diphosphate + 2 reduced [2Fe-2S]-[ferredoxin] + 2 H(+) [RHEA:24825]
  Cofactors: [4Fe-4S] cluster
  Evidence for the pathway: by sequence model
